A KEGG ortholog group

Reactions catalysed
L-Arogenate + NADP+ <=> L-Tyrosine + CO2 + NADPH + H+ (R00733)

Pathways
Phenylalanine, tyrosine and tryptophan biosynthesis (map00400)
Metabolic pathways (map01100)
Biosynthesis of secondary metabolites (map01110)
Biosynthesis of amino acids (map01230)

Modules
Tyrosine biosynthesis, chorismate => arogenate => tyrosine (M00040)

Functional classification
Enzymes > 1. Oxidoreductases > 1.3  Acting on the CH-CH group of donors > 1.3.1  With NAD+ or NADP+ as acceptor > 1.3.1.78  arogenate dehydrogenase (NADP+)

Name of this ortholog: arogenate dehydrogenase (NADP+), plant
KEGG ortholog K15227
Symbol: TYRAAT
EC: 1.3.1.78

Genes in model organisms
Arabidopsis thaliana (thale cress): AT1G15710, AT5G34930
Oryza sativa japonica (Japanese rice): 107277437, 4341232, 4342026

Cross-references
GO: 0033730

References
Rippert P and Matringe M. Purification and kinetic analysis of the two recombinant arogenate dehydrogenase isoforms of Arabidopsis thaliana. Eur J Biochem 269:4753-61 (2002) doi:10.1046/j.1432-1033.2002.03172.x
Rippert P et al. Tyrosine and phenylalanine are synthesized within the plastids in Arabidopsis. Plant Physiol 149:1251-60 (2009) doi:10.1104/pp.108.130070
